Reactions of EC class 1.1.99 outside named pathways (BKMS-react)

1. (R)-Pantolactone + acceptor = 2-dehydropantolactone + reduced acceptor
   enzyme: (R)-pantolactone dehydrogenase (flavin) (EC 1.1.99.27)
   note: natural substrates, generic
   ids: KEGG R03156; MetaCyc 1.1.99.27-RXN; BRENDA BR1065
2. hydroxymalonate + NAD+ = oxomalonate + NADH + H+
   enzyme: L-2-hydroxyglutarate dehydrogenase (EC 1.1.99.2)
   note: natural substrates
   ids: KEGG R02969; MetaCyc HYDROXYMALONATE-DEHYDROGENASE-RXN; SABIO-RK 2823; BRENDA BR29230
3. glycerol + acceptor = glycerone + reduced acceptor
   enzyme: D-sorbitol dehydrogenase (acceptor) (EC 1.1.99.21); glycerol dehydrogenase (acceptor) (EC 1.1.99.22)
   note: natural substrates, generic
   ids: KEGG R01045; MetaCyc GLYCEROL-DEHYDROGENASE-ACCEPTOR-RXN; BRENDA BR29373
4. (S)-3-hydroxybutanoate + 2-oxoglutarate = acetoacetate + (R)-2-hydroxyglutarate
   enzyme: hydroxyacid-oxoacid transhydrogenase (EC 1.1.99.24)
   note: natural substrates
   ids: KEGG R03225; MetaCyc HYDROXYACID-OXOACID-TRANSHYDROGENASE-RXN; SABIO-RK 3051; BRENDA BR29375
5. 3-hydroxycyclohexanone + acceptor = cyclohexane-1,3-dione + reduced acceptor
   enzyme: 3-hydroxycyclohexanone dehydrogenase (EC 1.1.99.26)
   note: natural substrates, generic
   ids: KEGG R03212; MetaCyc 3-HYDROXYCYCLOHEXANONE-DEHYDROGENASE-RXN; BRENDA BR29377
6. D-glucose + acceptor = D-glucono-1,5-lactone + reduced acceptor
   enzyme: soluble quinoprotein glucose dehydrogenase (EC 1.1.99.35)
   note: natural substrates, generic
   ids: MetaCyc RXN-11334; BRENDA BR33704
7. (S)-2-hydroxyglutarate + acceptor = 2-oxoglutarate + reduced acceptor
   enzyme: L-2-hydroxyglutarate dehydrogenase (EC 1.1.99.2)
   note: natural substrates
   ids: KEGG R00298; MetaCyc 2-HYDROXYGLUTARATE-DEHYDROGENASE-RXN; SABIO-RK 792; BRENDA BR36749
8. a pyranose + acceptor = a pyranos-2-ulose (or a pyranos-3-ulose or a pyranos-2,3-diulose) + reduced acceptor
   enzyme: pyranose dehydrogenase (acceptor) (EC 1.1.99.29)
   note: Requires FAD. A number of aldoses and ketoses in pyranose form, as well as glycosides, gluco-oligosaccharides, sucrose and lactose can act as a donor. 1,4-Benzoquinone or ferricenium ion (ferrocene oxidized by removal of one electron) can serve as acceptor. Unlike |FRAME: PYRANOSE-OXIDASE-RXN "EC 1.1.3.10, pyranose oxidase"|, this fungal enzyme does not interact with O2 and exhibits extremely broad substrate tolerance with variable regioselectivity (C-3, C-2 or C-3 + C-2 or C-3 + C-4) for (di)oxidation of different sugars. |FRAME: D-Glucose| is exclusively or preferentially oxidized at C-3 (depending on the enzyme source), but can also be oxidized at C-2 + C-3. The enzyme also acts on 1->4-α- and 1->4-β-gluco-oligosaccharides, non-reducing gluco-oligosaccharides and |FRAME: L-ARABINOSE|, which are not substrates of |FRAME: PYRANOSE-OXIDASE-RXN "EC 1.1.3.10"|. Sugars are oxidized in their pyranose but not in their furanose form.; natural substrates, generic
   ids: KEGG R07347; MetaCyc RXN-7961; BRENDA BR48022
9. a pyranoside + acceptor = a pyranosid-3-ulose (or a pyranosid-3,4-diulose) + reduced acceptor
   enzyme: pyranose dehydrogenase (acceptor) (EC 1.1.99.29)
   note: natural substrates, generic
   ids: KEGG R07348; MetaCyc RXN-7962; BRENDA BR48023
10. a (2R)-hydroxy-carboxylate + acceptor = a 2-oxo-carboxylate + reduced acceptor
   enzyme: 2-oxo-acid reductase (EC 1.1.99.30)
   note: natural substrates, generic
   ids: KEGG R07155; MetaCyc 1.1.99.30-RXN; BRENDA BR48024
11. methanol + acceptor = formaldehyde + reduced acceptor
   enzyme: methanol dehydrogenase (nicotinoprotein) (EC 1.1.99.37)
   note: natural substrates, generic
   ids: MetaCyc RXN-21247; BRENDA BR49367
12. (R)-2-hydroxyglutarate + pyruvate = 2-oxoglutarate + (R)-lactate
   enzyme: (R)-2-hydroxyglutarate-pyruvate transhydrogenase (EC 1.1.99.40)
   note: natural substrates
   ids: MetaCyc RXN-18432; BRENDA BR51923
13. (S)-2-hydroxyglutarate + NAD+ = 2-oxoglutarate + NADH + H+
   enzyme: L-2-hydroxyglutarate dehydrogenase (EC 1.1.99.2)
   note: natural substrates
   ids: MetaCyc RXN-16701; SABIO-RK 9820; BRENDA BS188093
14. D-2-hydroxyglutarate + succinic semialdehyde = 2-oxoglutarate + 4-hydroxybutyrate
   enzyme: hydroxyacid-oxoacid transhydrogenase (EC 1.1.99.24)
   note: natural substrates
   ids: MetaCyc RXN-14300; SABIO-RK 10878; BRENDA BS189010
15. a pyranoside + acceptor = 3,4-didehydropyranoside + reduced acceptor
   enzyme: pyranose dehydrogenase (acceptor) (EC 1.1.99.29)
   note: natural substrates, generic
   ids: MetaCyc RXN-7966; BRENDA BS404122,BS424980
16. pyranose + acceptor = 2,3-didehydropyranose + reduced acceptor
   enzyme: pyranose dehydrogenase (acceptor) (EC 1.1.99.29)
   note: natural substrates, generic
   ids: MetaCyc RXN-7963; BRENDA BS406521
17. pyranose + acceptor = 3-dehydropyranose + reduced acceptor
   enzyme: pyranose dehydrogenase (acceptor) (EC 1.1.99.29)
   note: natural substrates, generic
   ids: MetaCyc RXN-7965; BRENDA BS406523
18. 4-pyridoxate + NAD+ = 5-formyl-3-hydroxy-2-methylpyridine-4-carboxylate + NADH + H+
   enzyme: 4-pyridoxic acid dehydrogenase (EC 1.1.99.42)
   note: natural substrates
   ids: MetaCyc RXN-19622; SABIO-RK 2845; BRENDA BS442213
19. D-glucose + D-fructose = D-gluconolactone + D-glucitol
   enzyme: glucose-fructose oxidoreductase (EC 1.1.99.28)
   note: natural substrates
   ids: KEGG R00874; BRENDA BR1066,BS424753
20. L-sorbose + acceptor = 5-dehydro-D-fructose + reduced acceptor
   enzyme: sorbose dehydrogenase (EC 1.1.99.12)
   note: natural substrates, generic
   ids: KEGG R01696; BRENDA BR29368
21. cellobiose + O2 = 4-O-(beta-D-glucopyranosido)-D-glucono-1,5-lactone + H2O2
   enzyme: cellobiose dehydrogenase (acceptor) (EC 1.1.99.18); glucooligosaccharide oxidase (EC 1.1.99.B3)
   note: natural substrates
   ids: KEGG R01442,R06244; BRENDA BS188835
22. ethanol + N,N-dimethyl-4-nitrosoaniline = acetaldehyde + 4-(hydroxylamino)-N,N-dimethylaniline
   enzyme: alcohol dehydrogenase (nicotinoprotein) (EC 1.1.99.36); methanol dehydrogenase (nicotinoprotein) (EC 1.1.99.37)
   note: natural substrates
   ids: SABIO-RK 14240; BRENDA BS412034
23. formaldehyde + 4-(hydroxylamino)-N,N-dimethylaniline = methanol + N,N-dimethyl-4-nitrosoaniline
   enzyme: alcohol dehydrogenase (nicotinoprotein) (EC 1.1.99.36); methanol dehydrogenase (nicotinoprotein) (EC 1.1.99.37)
   note: natural substrates
   ids: BRENDA BS412062
24. cellobiose + 1,4-benzoquinone = cellobiono-1,5-lactone + reduced 1,4-benzoquinone
   enzyme: cellobiose dehydrogenase (acceptor) (EC 1.1.99.18)
   note: general reaction   Ref:1. Acta Chem Scand 1974; B28: 209-214; natural substrates
   ids: KEGG R02365,R06247; BRENDA BS424698
25. Lactose + Acceptor <=> 3-Ketolactose + Reduced acceptor
   enzyme: glucoside 3-dehydrogenase (acceptor) (EC 1.1.99.13)
   note: natural substrates, generic
   ids: KEGG R01680,R06219; MetaCyc RXN-22811
26. 2-Aminoethylphosphonate <=> (2-Amino-1-hydroxyethyl)phosphonate
   enzyme:  (EC 1.1.99)
   note: monooxygenase; natural substrates
   ids: KEGG R04249
27. Sucrose + FAD <=> 3-Ketosucrose + FADH2
   enzyme: glucoside 3-dehydrogenase (acceptor) (EC 1.1.99.13)
   note: natural substrates
   ids: KEGG R06233
28. ethanol + mycofactocinone = acetaldehyde + mycofactocinol
   enzyme: alcohol dehydrogenase (nicotinoprotein) (EC 1.1.99.36)
   note: natural substrates
   ids: MetaCyc RXN-11454
29. myo-inositol + oxidized electron carrier = 1-keto-D-chiro-inositol + reduced two electron carrier
   enzyme:  (EC 1.1.99)
   note: The enzyme requires a |FRAME: PQQ| cofactor |CITS: [17259621]|.; natural substrates, generic
   ids: MetaCyc RXN-14128
30. (R)-2-hydroxyglutarate + oxaloacetate = 2-oxoglutarate + (R)-malate
   enzyme: (R)-2-hydroxyglutarate-pyruvate transhydrogenase (EC 1.1.99.40)
   note: natural substrates
   ids: MetaCyc RXN-18433
31. alpha,alpha-trehalose + oxidized electron carrier = 3'-dehydro-alpha,alpha-trehalose + reduced two electron carrier
   enzyme: glucoside 3-dehydrogenase (acceptor) (EC 1.1.99.13)
   note: natural substrates, generic
   ids: MetaCyc RXN-22805
32. maltitol + oxidized electron carrier = 3'-keto-maltitol + reduced two electron carrier
   enzyme: glucoside 3-dehydrogenase (acceptor) (EC 1.1.99.13)
   note: natural substrates, generic
   ids: MetaCyc RXN-22806
33. leucrose + oxidized electron carrier = 3'-ketoleucrose + reduced two electron carrier
   enzyme: glucoside 3-dehydrogenase (acceptor) (EC 1.1.99.13)
   note: natural substrates, generic
   ids: MetaCyc RXN-22807
34. palatinose + oxidized electron carrier = 3'-ketopalatinose + reduced two electron carrier
   enzyme: glucoside 3-dehydrogenase (acceptor) (EC 1.1.99.13)
   note: natural substrates, generic
   ids: MetaCyc RXN-22808
35. trehalulose + oxidized electron carrier = 3'-ketotrehalulose + reduced two electron carrier
   enzyme: glucoside 3-dehydrogenase (acceptor) (EC 1.1.99.13)
   note: natural substrates, generic
   ids: MetaCyc RXN-22809
36. maltose + oxidized electron carrier = 3'-dehydromaltose + reduced two electron carrier
   enzyme: glucoside 3-dehydrogenase (acceptor) (EC 1.1.99.13)
   note: natural substrates, generic
   ids: MetaCyc RXN-22810
37. 28-nortyphasterol + oxidized electron carrier = 3-dehydro28-norteasterone + reduced two electron carrier
   enzyme:  (EC 1.1.99.M2)
   note: natural substrates, generic
   ids: MetaCyc RXN-22858
38. 6-deoxo-28-nortyphasterol + oxidized electron carrier = 3-dehydro-6-deoxo-28-norteasterone + reduced two electron carrier
   enzyme:  (EC 1.1.99.M2)
   note: natural substrates, generic
   ids: MetaCyc RXN-22862
39. electron-transfer quinone + choline = electron-transfer quinol + betaine aldehyde
   enzyme: choline dehydrogenase (EC 1.1.99.1)
   note: natural substrates
   ids: MetaCyc RXN0-7230
40. keto-L-sorbose + oxidized electron carrier = 5-dehydro-D-fructose + reduced two electron carrier
   enzyme: sorbose dehydrogenase (EC 1.1.99.12)
   note: natural substrates, generic
   ids: MetaCyc SORBOSE-DEHYDROGENASE-RXN
41. (S)-2-hydroxyglutarate + FAD = 2-oxoglutarate + FADH2
   enzyme: L-2-hydroxyglutarate dehydrogenase (EC 1.1.99.2)
   note: natural substrates
   ids: BRENDA BS370752
42. 4-phospho-D-erythronate + FAD = 3-hydroxy-2-oxo-4-(phosphonooxy)butanoate + FADH2
   enzyme: flavin adenine dinucleotide-dependent 4-phospho-D-erythronate dehydrogenase (EC 1.1.99.B1)
   note: natural substrates
   ids: BRENDA BR48818
43. 4-pyridoxate + 2,6-dichloroindophenol = 5-formyl-3-hydroxy-2-methylpyridine-4-carboxylate + reduced 2,6-dichloroindophenol
   enzyme: 4-pyridoxic acid dehydrogenase (EC 1.1.99.42)
   note: natural substrates, generic
   ids: BRENDA BS442212
44. L-sorbose + 2,6-dichlorophenolindophenol = 5-keto-D-fructose + reduced 2,6-dichlorophenolindophenol
   enzyme: sorbose dehydrogenase (EC 1.1.99.12)
   note: natural substrates, generic
   ids: BRENDA BS188903
45. D-xylose + oxidized 2,6-dichlorophenolindophenol = D-xylono-1,5-lactone + reduced 2,6-dichlorophenolindophenol
   enzyme: soluble quinoprotein glucose dehydrogenase (EC 1.1.99.35)
   note: natural substrates, generic
   ids: BRENDA BS409181
46. D-mannose + oxidized 2,6-dichlorophenolindophenol = D-mannono-1,5-lactone + reduced 2,6-dichlorophenolindophenol
   enzyme: soluble quinoprotein glucose dehydrogenase (EC 1.1.99.35)
   note: natural substrates, generic
   ids: BRENDA BS409162
47. lactose + oxidized 2,6-dichlorophenolindophenol = lactono-1,5-lactone + reduced 2,6-dichlorophenolindophenol
   enzyme: soluble quinoprotein glucose dehydrogenase (EC 1.1.99.35)
   note: natural substrates, generic
   ids: BRENDA BS409740
48. (R)-2-hydroxyglutarate + electron transfer flavoprotein = 2-oxoglutarate + reduced electron transfer flavoprotein
   enzyme: D-2-hydroxyglutarate dehydrogenase (EC 1.1.99.39)
   note: natural substrates, protein
   ids: BRENDA BS460054
49. (S)-2-hydroxyglutarate + pyrroloquinoline quinone = 2-oxoglutarate + pyrroloquinoline quinol
   enzyme: glycerol dehydrogenase (acceptor) (EC 1.1.99.22)
   note: natural substrates
   ids: BRENDA BS421752
50. D-glucose + ferrocenium ion = 3-dehydro-D-glucose + ferrocene
   enzyme: pyranose dehydrogenase (acceptor) (EC 1.1.99.29)
   note: natural substrates
   ids: BRENDA BS424754
51. D-glucose + ferricenium ion = 3-dehydro-D-glucose + ferrocene
   enzyme: pyranose dehydrogenase (acceptor) (EC 1.1.99.29)
   note: natural substrates
   ids: BRENDA BS372892
52. (S)-2-hydroxyglutarate + ubiquinone = 2-oxoglutarate + ubiquinol
   enzyme: glycerol dehydrogenase (acceptor) (EC 1.1.99.22)
   note: natural substrates
   ids: BRENDA BS421753
53. D-xylose + 1,4-benzoquinone = 2-dehydro-D-xylose + hydroquinone
   enzyme: pyranose dehydrogenase (acceptor) (EC 1.1.99.29)
   note: natural substrates
   ids: BRENDA BS372990
54. 2-dehydro-D-xylose + 1,4-benzoquinone = 2,3-didehydro-D-xylose + hydroquinone
   enzyme: pyranose dehydrogenase (acceptor) (EC 1.1.99.29)
   note: natural substrates
   ids: BRENDA BS424483
55. 2,3-didehydro-D-glucose + 1,4-benzoquinone = 3-dehydro-D-glucose + hydroquinone
   enzyme: pyranose dehydrogenase (acceptor) (EC 1.1.99.29)
   note: natural substrates
   ids: BRENDA BS424474
56. 3-hydroxybutyrate + 2-oxoglutarate = succinic semialdehyde + D-2-hydroxyglutarate
   enzyme: hydroxyacid-oxoacid transhydrogenase (EC 1.1.99.24)
   note: natural substrates
   ids: BRENDA BS386124
57. D-gluconate + oxidized 2,6-dichlorophenolindophenol = 2-dehydro-D-gluconate + reduced 2,6-dichlorophenolindophenol
   enzyme: gluconate 2-dehydrogenase (acceptor) (EC 1.1.99.3)
   note: natural substrates, generic
   ids: BRENDA BS402573
58. tabersonine + NADPH + H+ = 2,3-dihydro-3-hydroxytabersonine + NADP+
   enzyme: 3-hydroxy-1,2-didehydro-2,3-dihydrotabersonine reductase (EC 1.1.99.41)
   note: natural substrates
   ids: BRENDA BS440406
59. choline + coenzyme Q1 = betaine aldehyde + reduced coenzyme Q1
   enzyme: choline dehydrogenase (EC 1.1.99.1)
   note: natural substrates, generic
   ids: BRENDA BS370113
60. 16-methoxytabersonine + NADPH + H+ = 3-hydroxy-16-methoxy-2,3-dihydrotabersonine
   enzyme: 3-hydroxy-1,2-didehydro-2,3-dihydrotabersonine reductase (EC 1.1.99.41)
   note: natural substrates
   ids: BRENDA BS440071
61. D-galactose + ferrocenium ion = 2-dehydro-D-galactose + ferrocene
   enzyme: pyranose dehydrogenase (acceptor) (EC 1.1.99.29)
   note: natural substrates
   ids: BRENDA BS424743
62. D-galactose + oxidized 2,6-dichlorophenolindophenol = D-galactono-1,5-lactone + reduced 2,6-dichlorophenolindophenol
   enzyme: soluble quinoprotein glucose dehydrogenase (EC 1.1.99.35)
   note: natural substrates, generic
   ids: BRENDA BS409143
63. D-glucose + acceptor = 2,3-didehydro-D-glucose + reduced acceptor
   enzyme: pyranose dehydrogenase (acceptor) (EC 1.1.99.29)
   note: natural substrates, generic
   ids: BRENDA BS424750
64. maltose + acceptor = 4-O-(alpha-D-glucopyranosyl)-D-glucono-1,5-lactone + reduced acceptor
   enzyme: cellobiose dehydrogenase (acceptor) (EC 1.1.99.18); soluble quinoprotein glucose dehydrogenase (EC 1.1.99.35)
   note: natural substrates, generic
   ids: BRENDA BS188988
65. a (S)-2-hydroxycarboxylate + acceptor = a 2-oxocarboxylate + reduced acceptor
   enzyme: (S)-2-hydroxycarboxylate dehydrogenase (EC 1.1.99.B9)
   note: natural substrates, generic
   ids: BRENDA BR52092
66. D-glucose + acceptor = 2-dehydro-D-glucose + reduced acceptor
   enzyme: pyranose dehydrogenase (acceptor) (EC 1.1.99.29)
   note: natural substrates, generic
   ids: BRENDA BS424751
67. lactose + acceptor = lactobiono-1,5-lactone + 2-dehydrolactose + 2,3-didehydrolactose + reduced acceptor
   enzyme: pyranose dehydrogenase (acceptor) (EC 1.1.99.29)
   note: natural substrates, generic
   ids: BRENDA BS424882
68. lactose + acceptor = 4-O-(beta-D-galactopyranosyl)-D-glucono-1,5-lactone + reduced acceptor
   enzyme: cellobiose dehydrogenase (acceptor) (EC 1.1.99.18); pyranose dehydrogenase (acceptor) (EC 1.1.99.29)
   note: natural substrates, generic
   ids: BRENDA BS188979
69. choline + 2 acceptor + H2O = glycine-betaine + 2 reduced acceptor + H+
   enzyme: choline dehydrogenase (EC 1.1.99.1)
   note: natural substrates, generic
   ids: BRENDA BS370892
70. [beta-D-hexosyl-(1->4)]n-beta-D-hexose + acceptor = [beta-D-hexosyl-(1->4)]n-D-hexono-1,5-lactone + reduced acceptor
   enzyme: glucooligosaccharide oxidase (EC 1.1.99.B3)
   note: natural substrates, generic, polymer
   ids: BRENDA BR50737
71. 2-hydroxyethylphosphonate + acceptor = phosphonoacetaldehyde + reduced acceptor
   enzyme: phosphonoacetaldehyde reductase (acceptor) (EC 1.1.99.B6)
   note: natural substrates, generic
   ids: BRENDA BR49250
72. cellobiose + 2,6-dichlorophenol indophenol = cellobiono-1,5-lactone + reduced 2,6-dichlorophenol indophenol
   enzyme: cellobiose dehydrogenase (acceptor) (EC 1.1.99.18)
   note: natural substrates, generic
   ids: BRENDA BS372632
73. maltose + oxidized 2,6-dichlorophenolindophenol = maltono-1,5-lactone + reduced 2,6-dichlorophenolindophenol
   enzyme: cellobiose dehydrogenase (acceptor) (EC 1.1.99.18); soluble quinoprotein glucose dehydrogenase (EC 1.1.99.35)
   note: natural substrates, generic
   ids: BRENDA BS409843
74. L-sorbose + cytochrome c551 = L-sorbosone + reduced cytochrome c551
   enzyme: L-sorbose 1-dehydrogenase (EC 1.1.99.32)
   note: natural substrates
   ids: BRENDA BS438385